Pathway figure: A schematic representation of a truncated transsulphuration pathway in malaria parasite: Absence of CBS and CGL enzymes results in a truncated transsulphuration (TS) pathway in the parasite
Paper: A disrupted transsulphuration pathway results in accumulation of redox metabolites and induction of gametocytogenesis in malaria. Divya Beri, et al. Sci Rep. 2017;7:40213. PMC5238400, F1

Caption: (a) A schematic representation of a truncated transsulphuration pathway in malaria parasite: Absence of CBS and CGL enzymes results in a truncated transsulphuration (TS) pathway in the parasite. Abbreviations: CβS-Cystathionine beta synthase, CγL- Cystathionine gamma lyase, MT- Methyl Transferase, MS- Methionine Synthase, SAHH- S-Adenyl -L- Homocysteine Hydrolase, SAMS- S-Adenosyl Methionine Synthetase, γGCS- Gamma glutamyl Cysteine Synthetase, GS- Glutathione Synthetase, GR- Glutathione Reductase, GPx- Glutathione Peroxidase, PE- Phospho ethanolamine, PC- Phosphatidyl choline, HCy- Homocysteine, AdoMet- S-Adenosyl Methionine, AdoHCy- S-Adenyl-L- Homocysteine, GSH- Reduced Glutathione, GSSG- Oxidized Glutathione, MRP1- Multi Drug Resistance Protein1, ASC- Amino Acid Transporter Family. (b) Absence of cystathionine confirms a disrupted TS pathway in Plasmodium falciparum. The figure shows levels of cystathionine in normal RBC (nRBC), infected RBC (iRBC), Plasmodium falciparum (Pf) and Saccharomyces cerevisiae (Sc) as measured by LC-MS. Equal number of cells from each were analysed using LC-MS approach. Plasmodium falciparum, nRBC and iRBC showed negligible levels of cystathionine while Saccharomyces cerevisiae, the eukaryotic positive control for the transsulphuration pathway, showed a significant level of this metabolic intermediate. Cystathionine is a key metabolic intermediate of the TS pathway and its absence in Plasmodium validates the truncation of the TS pathway in the parasite (P = 0.0002, n = 3).
